Pathway figure: Potency boost of a Mycobacterium tuberculosis dihydrofolate reductase inhibitor by multienzyme F420H2-dependent reduction
Paper: Potency boost of a Mycobacterium tuberculosis dihydrofolate reductase inhibitor by multienzyme F420H2-dependent reduction. Wassihun Wedajo Aragaw, et al. Proc Natl Acad Sci U S A. 2021 Jun 22;118(25):e2025172118. PMC8237569, F3
Possible Homo sapiens genes, matched automatically to the figure's text: FGD1, DDN, DHFR

Caption: F420 and folate pathways and mechanism of action of TA-C. Enzymes are indicated by gray background. Enzymes for which TA-C–resistant mutations were isolated are underlined (in the case of DfrA [DHFR], an engineered over-expressor strain conferred resistance). Metabolites are gray. TA-C and its derivatives are dark red. TA-C is converted by the FDORs Ddn and Rv1558 to TA-C-Red, which undergoes spontaneous hydrolysis to the highly potent DHFR inhibitor TA-C-Acid. The drug PAS is bright red. PAS is converted by FolP (DHPS) and FolC into the DHFR inhibitor hydroxy-DHF. Target X, unknown target(s) proposed to be intercepted by TA-C-Met and TA-C (). PABA, para-aminobenzoic acid; DHF, dihydrofolate; THF, tetrahydrofolate; and mTHF, methylene-tetrahydrofolate. The F420pathway is according to Bashiri et al. (). The folate pathway is according to Hajian et al. ().
